Regulon: ArgR regulon
Species: Bacillus cereus ATCC 14579
Database: RegPrecise 3
Biological process: Arginine biosynthesis; Arginine degradation
Effector: Arginine
Regulator family: ArgR
Regulator locus tag: BC4174, BC0405
Regulog: ArgR - Bacillales
Regulator type: Transcription factor
Regulation mode: repressor (activator)
Size: 11 genes in 5 operons
Method: comparative genomics reconstruction; positions are relative to the first gene's start codon

Regulated operons:
- Aflv_0223. Sites: ATGTATTATTATATAA at -79 (score 4.2); ATGAATTAAAATTCAT at -59 (score 5.1); AGTTATAAATATTAAT at -39 (score 4.4). Genes: Aflv_0223 (BC0849): Acetyltransferase, GNAT family (EC 2.3.1.-).
- arcA-arcB-arcC-arcD. Site: ATTAATGGTTATTAAA at -443 (score 4.1). Genes: arcA (BC0406): Arginine deiminase (EC 3.5.3.6); arcB (BC0407): Ornithine carbamoyltransferase (EC 2.1.3.3); arcC (BC0408): Arginine/ornithine antiporter; arcD (BC0409): Carbamate kinase (EC 2.7.2.2).
- artP-artQ-artM. Sites: TTTATTTATTATTAAA at -201 (score 4.1); TTGCATAAAAATAAAA at -89 (score 4.6). Genes: artP (BC4150): Arginine ABC transporter, substrate-binding protein; artQ (BC4149): Arginine ABC transporter, permease protein; artM (BC4148): Arginine ABC transporter, ATP-binding protein.
- rocF. Site: TTTTATTATTATTATT at -199 (score 4.3). Genes: rocF (BC0185): Arginase (EC 3.5.3.1).
- argG-argH. Sites: GTGAATTATTATAAAA at -50 (score 4.3); ATGAATATTTATTCTT at -30 (score 4.8). Genes: argG (BC4630): Argininosuccinate synthase (EC 6.3.4.5); argH (BC4629): Argininosuccinate lyase (EC 4.3.2.1).
